iECD_1391: genome-scale metabolic model of Escherichia coli BL21(DE3)
A model in the BiGG Models knowledgebase.

The model has 2741 reactions, 1943 metabolites and 1332 genes. Metabolites by compartment: cytosol 1083, periplasm 475, extracellular space 385.

Subsystems (reactions, genes):
- Extracellular exchange: 384, 0
- Transport, Inner Membrane: 329, 243
- Transport, Outer Membrane Porin: 271, 7
- Glycerophospholipid Metabolism: 246, 24
- Cofactor and Prosthetic Group Biosynthesis: 226, 178
- Alternate Carbon Metabolism: 192, 167
- Nucleotide Salvage Pathway: 140, 77
- Cell Envelope Biosynthesis: 133, 52
- Inorganic Ion Transport and Metabolism: 116, 78
- Lipopolysaccharide Biosynthesis / Recycling: 56, 43
- Membrane Lipid Metabolism: 52, 15
- Oxidative Phosphorylation: 50, 95
- Transport, Outer Membrane: 47, 25
- Arginine and Proline Metabolism: 41, 41
- Murein Recycling: 38, 29
- Unassigned: 27, 34
- Purine and Pyrimidine Biosynthesis: 26, 22
- Tyrosine, Tryptophan, and Phenylalanine Metabolism: 23, 24
- tRNA Charging: 22, 24
- Glycolysis/Gluconeogenesis: 22, 33
- Threonine and Lysine Metabolism: 19, 19
- Transport Outer Membrane Porin: 18, 4
- Valine, Leucine, and Isoleucine Metabolism: 16, 15
- Murein Biosynthesis: 15, 10
- Transport: 15, 14
- Citric Acid Cycle: 14, 21
- Methionine Metabolism: 14, 13
- Cysteine Metabolism: 14, 25
- Glycine and Serine Metabolism: 14, 14
- Nitrogen Metabolism: 13, 16
- Pyruvate Metabolism: 11, 29
- Pentose Phosphate Pathway: 11, 13
- Alanine and Aspartate Metabolism: 10, 13
- Histidine Metabolism: 10, 9
- Methylglyoxal Metabolism: 9, 8
- Folate Metabolism: 9, 10
- 4 hydroxyphenylacetate catabolism: 9, 8
- Anaplerotic Reactions: 8, 10
- Lipopolysaccharide Biosynthesis,  Recycling: 8, 4
- Aromatic Acid Breakdown: 8, 10
- Intracellular demand: 7, 0
- Glutamate Metabolism: 6, 10
- Transport Inner Membrane: 6, 3
- Exchange: 5, 5
- Transport; Inner Membrane: 5, 1
- Biomass and maintenance functions: 4, 2
- Glyoxylate Metabolism: 4, 4
- Lysine Metabolism: 3, 3
- Alternate Carbon source: 3, 5
- penicillin breakdown: 2, 4
- Lipopolysaccharide Biosynthesis Recycling: 2, 6
- Transport Outer Membrane: 1, 5
- Histidine metabolism: 1, 0
- Tyrosine metabolism: 1, 1
- Translation: 1, 1
- Tryptophan metabolism: 1, 1
- Benzoate degradation: 1, 1
- purine metabolism: 1, 1
- Alternate Carbon metabolism: 1, 2

Biomass reaction E. coli biomass objective function (iJO1366) - WT - with 53.95 GAM estimate: 0.000223 10-Formyltetrahydrofolate [cytosol] + 0.000223 2-Demethylmenaquinol 8 [cytosol] + 2.5e-05 [2Fe-2S] iron-sulfur cluster [cytosol] + 0.000248 [4Fe-4S] iron-sulfur cluster [cytosol] + 0.000223 5-Methyltetrahydrofolate [cytosol] + 0.000279 Acetyl-CoA [cytosol] + 0.000223 Adenosylcobalamin [cytosol] + 0.499149 L-Alanine [cytosol] + 0.000223 S-Adenosyl-L-methionine [cytosol] + 0.28742 L-Arginine [cytosol] + 0.234232 L-Asparagine [cytosol] + 0.234232 L-Aspartate [cytosol] + 54.12 ATP [cytosol] + 0.000116 Bis-molybdopterin guanine dinucleotide [cytosol] + 2e-06 Biotin [cytosol] + 0.004952 Calcium [cytosol] + 0.000223 Chorismate [cytosol] + 0.004952 Chloride [cytosol] + 0.002944 Cardiolipin (tetrahexadecanoyl, n-C16:0) [periplasm] + 0.00229 Cardiolipin (tetrahexadec-9-enoyl, n-C16:1) [periplasm] + 0.00118 Cardiolipin (tetraoctadec-11-enoyl, n-C18:1) [periplasm] + 0.000168 Coenzyme A [cytosol] + 2.4e-05 Co2+ [cytosol] + 0.008151 Core oligosaccharide lipid A [extracellular space] + 0.129799 CTP [cytosol] + 0.000674 Copper [cytosol] + 0.088988 L-Cysteine [cytosol] + 0.024805 DATP [cytosol] + 0.025612 DCTP [cytosol] + 0.025612 DGTP [cytosol] + 0.024805 DTTP [cytosol] + 0.000223 Enterochelin [cytosol] + 0.000223 Flavin adenine dinucleotide oxidized [cytosol] + 0.006388 Fe2+ [cytosol] + 0.007428 Iron (Fe3+) [cytosol] + 0.255712 L-Glutamine [cytosol] + 0.255712 L-Glutamate [cytosol] + 0.595297 Glycine [cytosol] + 0.154187 Glycogen [cytosol] + 0.000223 Reduced glutathione [cytosol] + 0.209121 GTP [cytosol] + 48.7529 H2O [cytosol] + 0.000223 Heme O [cytosol] + 0.092056 L-Histidine [cytosol] + 0.282306 L-Isoleucine [cytosol] + 0.18569 Potassium [cytosol] + 0.437778 L-Leucine [cytosol] + 3e-06 Lipoate (protein bound) [cytosol] + 0.333448 L-Lysine [cytosol] + 3.1e-05 Malonyl CoA [cytosol] + 0.149336 L-Methionine [cytosol] + 0.008253 Magnesium [cytosol] + 0.000223 5,10-Methylenetetrahydrofolate [cytosol] + 0.000658 Manganese [cytosol] + 7e-06 Molybdate [cytosol] + 7e-06 Molybdopterin cytosine dinucleotide [cytosol] + 7e-06 Molybdopterin guanine dinucleotide [cytosol] + 0.000223 Menaquinol 8 [cytosol] + 0.001345 Two linked disacharide tripeptide murein units (uncrosslinked, middle of chain) [periplasm] + 0.000605 Two disacharide linked murein units, tripeptide crosslinked tetrapeptide (A2pm->D-ala) (middle of chain) [periplasm] + 0.005381 Two linked disacharide tetrapeptide murein units (uncrosslinked, middle of chain) [periplasm] + 0.005448 Two disacharide linked murein units, tetrapeptide corsslinked tetrapeptide (A2pm->D-ala) (middle of chain) [periplasm] + 0.000673 Three disacharide linked murein units (tetrapeptide crosslinked tetrapeptide (A2pm->D-ala) & tetrapeptide corsslinked tetrapeptide (A2pm->D-ala)) (middle of chain) [periplasm] + 0.001787 Nicotinamide adenine dinucleotide [cytosol] + 4.5e-05 Nicotinamide adenine dinucleotide - reduced [cytosol] + 0.000112 Nicotinamide adenine dinucleotide phosphate [cytosol] + 0.000335 Nicotinamide adenine dinucleotide phosphate - reduced [cytosol] + 0.012379 Ammonium [cytosol] + 0.000307 Nickel [cytosol] + 0.012366 Phosphatidylethanolamine (dihexadecanoyl, n-C16:0) [cytosol] + 0.031798 Phosphatidylethanolamine (dihexadecanoyl, n-C16:0) [periplasm] + 0.009618 Phosphatidylethanolamine (dihexadec-9enoyl, n-C16:1) [cytosol] + 0.024732 Phosphatidylethanolamine (dihexadec-9enoyl, n-C16:1) [periplasm] + 0.004957 Phosphatidylethanolamine (dioctadec-11-enoyl, n-C18:1) [cytosol] + 0.012747 Phosphatidylethanolamine (dioctadec-11-enoyl, n-C18:1) [periplasm] + 0.005707 Phosphatidylglycerol (dihexadecanoyl, n-C16:0) [cytosol] + 0.004892 Phosphatidylglycerol (dihexadecanoyl, n-C16:0) [periplasm] + 0.004439 Phosphatidylglycerol (dihexadec-9-enoyl, n-C16:1) [cytosol] + 0.003805 Phosphatidylglycerol (dihexadec-9-enoyl, n-C16:1) [periplasm] + 0.002288 Phosphatidylglycerol (dioctadec-11-enoyl, n-C18:1) [cytosol] + 0.001961 Phosphatidylglycerol (dioctadec-11-enoyl, n-C18:1) [periplasm] + 0.180021 L-Phenylalanine [cytosol] + 0.000223 Protoheme [cytosol] + 0.214798 L-Proline [cytosol] + 0.03327 Putrescine [cytosol] + 0.000223 Pyridoxal 5'-phosphate [cytosol] + 0.000223 Ubiquinol-8 [cytosol] + 0.000223 Riboflavin [cytosol] + 0.209684 L-Serine [cytosol] + 0.000223 Siroheme [cytosol] + 0.004126 Sulfate [cytosol] + 0.006744 Spermidine [cytosol] + 9.8e-05 Succinyl-CoA [cytosol] + 0.000223 5,6,7,8-Tetrahydrofolate [cytosol] + 0.000223 Thiamine diphosphate [cytosol] + 0.246506 L-Threonine [cytosol] + 0.055234 L-Tryptophan [cytosol] + 0.133993 L-Tyrosine [cytosol] + 5.5e-05 Undecaprenyl diphosphate [cytosol] + 0.140101 UTP [cytosol] + 0.411184 L-Valine [cytosol] + 0.000324 Zinc [cytosol] => 53.95 ADP [cytosol] + 53.95 H+ [cytosol] + 53.9459 Phosphate [cytosol] + 0.749831 Diphosphate [cytosol]

Biomass reaction E. coli biomass objective function (iJO1366) - core - with 53.95 GAM estimate: 0.000223 10-Formyltetrahydrofolate [cytosol] + 2.6e-05 [2Fe-2S] iron-sulfur cluster [cytosol] + 0.000223 2-Octaprenyl-6-hydroxyphenol [cytosol] + 0.00026 [4Fe-4S] iron-sulfur cluster [cytosol] + 0.513689 L-Alanine [cytosol] + 0.000223 S-Adenosyl-L-methionine [cytosol] + 0.295792 L-Arginine [cytosol] + 0.241055 L-Asparagine [cytosol] + 0.241055 L-Aspartate [cytosol] + 54.1248 ATP [cytosol] + 0.000122 Bis-molybdopterin guanine dinucleotide [cytosol] + 2e-06 Biotin [cytosol] + 0.005205 Calcium [cytosol] + 0.005205 Chloride [cytosol] + 0.000576 Coenzyme A [cytosol] + 2.5e-05 Co2+ [cytosol] + 0.133508 CTP [cytosol] + 0.000709 Copper [cytosol] + 0.09158 L-Cysteine [cytosol] + 0.026166 DATP [cytosol] + 0.027017 DCTP [cytosol] + 0.027017 DGTP [cytosol] + 0.026166 DTTP [cytosol] + 0.000223 Flavin adenine dinucleotide oxidized [cytosol] + 0.006715 Fe2+ [cytosol] + 0.007808 Iron (Fe3+) [cytosol] + 0.26316 L-Glutamine [cytosol] + 0.26316 L-Glutamate [cytosol] + 0.612638 Glycine [cytosol] + 0.215096 GTP [cytosol] + 48.6015 H2O [cytosol] + 0.094738 L-Histidine [cytosol] + 0.290529 L-Isoleucine [cytosol] + 0.195193 Potassium [cytosol] + 0.019456 KDO(2)-lipid IV(A) [extracellular space] + 0.450531 L-Leucine [cytosol] + 0.343161 L-Lysine [cytosol] + 0.153686 L-Methionine [cytosol] + 0.008675 Magnesium [cytosol] + 0.000223 5,10-Methylenetetrahydrofolate [cytosol] + 0.000691 Manganese [cytosol] + 7e-06 Molybdate [cytosol] + 0.013894 Two disacharide linked murein units, pentapeptide crosslinked tetrapeptide (A2pm->D-ala) (middle of chain) [periplasm] + 0.001831 Nicotinamide adenine dinucleotide [cytosol] + 0.000447 Nicotinamide adenine dinucleotide phosphate [cytosol] + 0.013013 Ammonium [cytosol] + 0.000323 Nickel [cytosol] + 0.017868 Phosphatidylethanolamine (dihexadecanoyl, n-C16:0) [cytosol] + 0.045946 Phosphatidylethanolamine (dihexadecanoyl, n-C16:0) [periplasm] + 0.054154 Phosphatidylethanolamine (dihexadec-9enoyl, n-C16:1) [cytosol] + 0.02106 Phosphatidylethanolamine (dihexadec-9enoyl, n-C16:1) [periplasm] + 0.185265 L-Phenylalanine [cytosol] + 0.000223 Protoheme [cytosol] + 0.221055 L-Proline [cytosol] + 0.000223 Pyridoxal 5'-phosphate [cytosol] + 0.000223 Riboflavin [cytosol] + 0.215792 L-Serine [cytosol] + 0.000223 Siroheme [cytosol] + 0.004338 Sulfate [cytosol] + 0.000223 5,6,7,8-Tetrahydrofolate [cytosol] + 0.000223 Thiamine diphosphate [cytosol] + 0.253687 L-Threonine [cytosol] + 0.056843 L-Tryptophan [cytosol] + 0.137896 L-Tyrosine [cytosol] + 5.5e-05 Undecaprenyl diphosphate [cytosol] + 0.144104 UTP [cytosol] + 0.423162 L-Valine [cytosol] + 0.000341 Zinc [cytosol] => 53.95 ADP [cytosol] + 53.95 H+ [cytosol] + 53.9457 Phosphate [cytosol] + 0.773903 Diphosphate [cytosol]